A KEGG ortholog group

The ortholog described above: PAK4-inhibitor INKA
KEGG ortholog K28123
Symbol: INKA

## Genes in model organisms
* Homo sapiens (human): INKA1, INKA2
